dio2 (ZFIN:ZDB-GENE-030327-4)
GO-CAM causal activity model. Organism: Danio rerio.

Annotated activities:
- dio2 acts causally upstream of or within developmental growth [mutant phenotype: PMID 27580812]
- dio2 acts causally upstream of or within regulation of neural retina development [genetic interaction: PMID 26802877]
- dio2 acts causally upstream of or within developmental pigmentation [mutant phenotype: PMID 18801906]
- dio2 acts causally upstream of or within response to hormone [direct assay: PMID 17418841]
- dio2 acts causally upstream of or within chordate embryonic development [mutant phenotype: PMID 18801906, PMID 23603432]
- dio2 has thyroxine 5'-deiodinase activity [mutant phenotype: PMID 27580812]